PTEN/PI3K/Akt signaling pathway
The Role of the PTEN/PI3K/Akt Pathway on Prognosis in Epithelial Ovarian Cancer: A Meta-Analysis. Jing Cai, et al. Oncologist. 2014 May;19(5):528-535. PMC4012960, F1

Overview of the PTEN/PI3K/Akt signaling pathway. PI3K is initially activated by membrane receptor (such as cytokine receptor, RTK, CD19, and integrin). An increase in PI3K function leads to the accumulation of PIP3, which subsequently activates PDK1 and Akt. PTEN regulates Akt by dephosphorylating PIP3, the product of PI3K. Increased Akt activity results in subsequent downstream functions.Abbreviations: PDK1, pyruvate dehydrogenase kinase isozyme 1; PI3K, phosphoinositide 3-kinase; PIP2, phosphatidylinositol-4,5-bisphosphate; PIP3, phosphatidylinositol 3,4,5-triphosphate; PTEN, phosphatase and tensin homolog deleted on chromosome 10; R, cell surface receptor.

Automatic matches of the figure's words to Homo sapiens gene names (unchecked): PIK3R6, PIK3CB, PIK3CA, PIK3R5, AKT1, AKT2, PIK3R4, PIK3R3, PIK3CD, PIK3CG, AKT3, PTEN
